MNXR201925: reaction in the MetaNetX namespace

Reaction: UTP [side 1] + CDP [side 2] = UTP [side 2] + CDP [side 1]
Mass and charge balanced. Transport between compartments.
Compounds:
- UTP (MNXM1101474; chebi:46398), C9H11N2O15P3, charge -4, SMILES O=C1C=CN([C@@H]2O[C@H](COP(=O)([O-])OP(=O)([O-])OP(=O)([O-])[O-])[C@@H](O)[C@H]2O)C(=O)N1
- CDP (MNXM1102191; chebi:58069), C9H12N3O11P2, charge -3, SMILES NC1=NC(=O)N([C@@H]2O[C@H](COP(=O)([O-])OP(=O)([O-])[O-])[C@@H](O)[C@H]2O)C=C1

The same reaction in each source database:
- Rhea 73535: CDP(out) + UTP(in) = CDP(in) + UTP(out)
